1,8-dinitropyrene
Oryctolagus cuniculus, Comparative Toxicogenomics Database, MeSH C033310

Interactions in context:
- POR protein affects the metabolism of 1,8-dinitropyrene (PMID 2180560)
